Pathway figure: Harnessing DNA Repair Defects to Augment Immune-Based Therapies in Triple-Negative Breast Cancer
Paper: Harnessing DNA Repair Defects to Augment Immune-Based Therapies in Triple-Negative Breast Cancer. Curtis A. Clark, et al. Front Oncol. 2021;11:703802. PMC8497895, F1
Automatic matches of the figure's words to Homo sapiens gene names (unchecked): ATR, ATM, SSB, WEE1, CDK1, ATRIP, BRCA1, RAD51
Automatic matches of the figure's words to Mus musculus gene names (unchecked): Atr, Atm, Ssb, Wee1, Cdk1, Atrip, Brca1, Rad51

Caption: The DDR and therapeutic strategies in TNBC. DNA-damaging therapies or endogenous replication dysfunction result in SSBs and DSBs which activate the DDR and repair signaling pathways. Distinct DSB DDR signaling pathway initiation depends on the type of DNA damage and is mediated by three central DDR kinases: DNA-PK, ATM, and ATR. In addition, PARP enzymes play a key role in DDR and facilitate SSB repair efficiency and functions in DSB repair via HRR and NHEJ pathways. The ATM and ATR pathways cross-talk extensively and only key intersections are highlighted here for pragmatic purposes. ATM/CHK2 signaling induces cell cycle arrest, preventing cell cycle progression in tumor cells with DNA damage. In addition, ATR/CHK1/WEE1 signaling initiates DNA DSB repair by inducing checkpoints and activating key components of HRR, including BRCA1/2 activity. Alternatively, DSB repair occurs through NHEJ via DNA-PKcs recruitment. Inhibition of PARP to treat TNBC with defects in HRR such as BRCA1/2 mutations, induces DSBs from unrepaired SSBs via PARP trapping and collapsed replication forks. Accumulated PARPi-induced DNA damage cannot be effectively repaired due to the HRR deficiency, resulting in genomic instability and cell cycle arrest. In addition, loss of function or inhibitors (red) against other key mediators of HRR also constrain NHEJ dependence which can be overwhelmed in the setting of concomitant PARPi via accumulation of DSB and genomic instability. RAD51 inhibition also suppresses HRR and sensitizes TNBC to PARPi. ATM/ATR/CHK1/WEE1 inhibition increases DSBs and impairs cell cycle arrest checkpoints and DNA damage repair, ultimately resulting in tumor cell death. DDR, DNA damage response; SSB, single-strand breaks; DSB, double-stranded breaks; DNA-PK, DNA-dependent protein kinase; ATM, ataxia telangiectasia-mutated; ATR, ataxia telangiectasia and Rad3-related protein; NHEJ, non-homologous end-joining; HR(R), homologous recombination repair; PARP, poly (ADP-ribose) polymerase; PARPi, PARP inhibitor/inhibition; MRN complex, Mre11, Rad50, Nbs1; ATRIP, ATR-interacting protein; RPA, replication protein A.
